MNXR104919: Adenylate kinase

Reaction: Ttp (MNXM148527) + 5-methyl-UMP (MNXM87343) = 2 5-methyl-UDP (MNXM83408)
Not balanced or not checked.
Compounds:
- Ttp (MNXM148527; biggM:ttp)
- 5-methyl-UMP (MNXM87343; chebi:142797), C10H13N2O9P, charge -2, SMILES CC1=CN([C@@H]2O[C@H](COP(=O)([O-])[O-])[C@@H](O)[C@H]2O)C(=O)NC1=O
- 5-methyl-UDP (MNXM83408; chebi:61417), C10H13N2O12P2, charge -3, SMILES CC1=CN([C@@H]2O[C@H](COP(=O)([O-])OP(=O)([O-])[O-])[C@@H](O)[C@H]2O)C(=O)NC1=O

The same reaction in each source database:
- BiGG TPK1 (Adenylate kinase): 2 Tdp = Trimetaphosphate P3O9 + Ttp
